A compound

## Properties
Formula: C32H60NO10P
Exact mass: 649.3955
Mol weight: 649.79

## Classification
Lipids > GP  Glycerophospholipids > GP20 Oxidized glycerophospholipids > GP2001 Oxidized glycerophosphocholines

This compound is 1-Palmitoyl-2-(5-hydroxy-8-oxo-6-octenoyl)-sn-glycero-3-phosphocholine.
KEGG compound C13901
Also called: 1-Palmitoyl-2-(5-hydroxy-8-oxooct-6-enoyl)-sn-glycero-3-phosphocholine

## Cross-references
PubChem: 854146
ChEBI: 34120
J-GLOBAL: J1.820.518A
